Compound: Fenchone
KEGG compound C09859
Also called: (1R,4S)-(-)-Fenchone

## Properties
* Formula: C10H16O
* Exact mass: 152.1201
* Mol weight: 152.23

## Classification
* Lipids > PR  Prenol lipids > PR01 Isoprenoids > PR0102 C10 isoprenoids (monoterpenes) > PR010212 Bicyclic monoterpenoids
* Phytochemical compounds > Terpenoids > Monoterpenoids (C10) > Cyclic monoterpenes

## Cross-references
* CAS: 7787-20-4
* PubChem: 12045
* ChEBI: 36612 4999
* LIPIDMAPS: LMPR0102120016 LMPR0102120031
* KNApSAcK: C00011027
* NIKKAJI: J125B
